13-hydroxy-10-oxo-11-octadecenoic acid
Homo sapiens, Comparative Toxicogenomics Database, MeSH C082486

Interactions in context:
- 13-hydroxy-10-oxo-11-octadecenoic acid inhibits the reaction [DDT results in increased expression of MMP3 mRNA] (PMID 20865247)
- 13-hydroxy-10-oxo-11-octadecenoic acid inhibits the reaction [Tetrachlorodibenzodioxin results in increased expression of MMP3 mRNA] (PMID 20865247)
- 13-hydroxy-10-oxo-11-octadecenoic acid inhibits the reaction [DDT results in increased expression of TNF mRNA] (PMID 20865247)
- 13-hydroxy-10-oxo-11-octadecenoic acid inhibits the reaction [Tetrachlorodibenzodioxin results in increased expression of TNF mRNA] (PMID 20865247)
- 13-hydroxy-10-oxo-11-octadecenoic acid inhibits the reaction [DDT results in increased expression of VEGFA mRNA] (PMID 20865247)
- 13-hydroxy-10-oxo-11-octadecenoic acid inhibits the reaction [Tetrachlorodibenzodioxin results in increased expression of VEGFA mRNA] (PMID 20865247)
